7,8-dihydroneopterin triphosphate biosynthesis in Staphylococcus aureus (strain USA300 / TCH1516)

Class: Cofactor biosynthesis

Sub-pathway: 7,8-dihydroneopterin triphosphate from GTP
Step 1 of 1: GTP cyclohydrolase FolE2, gene folE2 (USA300HOU_0560), UniProt A8YZR4, EC 3.5.4.16
  GTP + H2O = 7,8-dihydroneopterin 3'-triphosphate + formate + H(+) [RHEA:17473]
  Function: Converts GTP to 7,8-dihydroneopterin triphosphate.
  Evidence for the pathway: by sequence model
